Reactions with no subsystem in an unnamed organism (part 2 of 6)
Subsystem of m_156_03182016 (BioModels MODEL2204300002), a genome-scale metabolic model of an unnamed organism. It holds 966 reactions and 404 genes.

reaction | equation | compartment | EC | gene rule | PMID
ACACT5r_1: Acetyl CoA C acyltransferase  decanoyl CoA | Acetyl-CoA + Decanoyl CoA <=> 3-Oxododecanoyl-CoA + Coenzyme A | cytosol | 2.3.1.16 | - | -
RHACOAR120: R  Hydroxyacyl CoANADP oxidoreductase | 3-Oxododecanoyl-CoA + H+ + Nicotinamide adenine dinucleotide phosphate - reduced <=> Nicotinamide adenine dinucleotide phosphate + (R)-3-Hydroxydodecanoyl-CoA | cytosol | - | PROKKA_00112 | -
ACCOAC: Acetyl-CoA carboxylase | Acetyl-CoA + ATP + Bicarbonate => ADP + H+ + Malonyl-CoA + Phosphate | cytosol | 6.4.1.2 | PROKKA_00125 or PROKKA_00127 | -
FAS100: Fatty acid synthase  n C100 | 3 H+ + Malonyl-CoA + 2 Nicotinamide adenine dinucleotide phosphate - reduced + Octanoate (n-C8:0) => CO2 + Coenzyme A + Decanoate (n-C10:0) + H2O + 2 Nicotinamide adenine dinucleotide phosphate | cytosol | 2.3.1.85 | PROKKA_02034 | -
FAS120: Fatty acid synthase  n C120 | Decanoate (n-C10:0) + 3 H+ + Malonyl-CoA + 2 Nicotinamide adenine dinucleotide phosphate - reduced => CO2 + Coenzyme A + Dodecanoate (n-C12:0) + H2O + 2 Nicotinamide adenine dinucleotide phosphate | cytosol | 2.3.1.85 | PROKKA_02034 | -
2AGPEAT120: 2-acyl-glycerophospho-ethanolamine acyltransferase (n-C12:0) | 2-Acyl-sn-glycero-3-phosphoethanolamine (n-C12:0) + ATP + Dodecanoate (n-C12:0) => AMP + Phosphatidylethanolamine (didodecanoyl, n-C12:0) + Diphosphate | cytosol | - | - | -
FAS140: Fatty acid synthase  n C140 | Dodecanoate (n-C12:0) + 3 H+ + Malonyl-CoA + 2 Nicotinamide adenine dinucleotide phosphate - reduced => CO2 + Coenzyme A + H2O + 2 Nicotinamide adenine dinucleotide phosphate + Tetradecanoate (n-C14:0) | cytosol | 2.3.1.85 | PROKKA_01088 or PROKKA_02034 | -
2AGPEAT140: 2-acyl-glycerophospho-ethanolamine acyltransferase (n-C14:0) | 2-Acyl-sn-glycero-3-phosphoethanolamine (n-C14:0) + ATP + Tetradecanoate (n-C14:0) => AMP + Phosphatidylethanolamine (ditetradecanoyl, n-C14:0) + Diphosphate | cytosol | - | - | -
FACOAL140: Fatty acid  CoA ligase  tetradecanoate | ATP + Coenzyme A + Tetradecanoate (n-C14:0) => AMP + Diphosphate + Tetradecanoyl-CoA (n-C14:0CoA) | cytosol | - | PROKKA_00004 or PROKKA_01825 | -
ACOAD6f: Acyl-CoA dehydrogenase (tetradecanoyl-CoA) | Flavin adenine dinucleotide oxidized + Tetradecanoyl-CoA (n-C14:0CoA) <=> Flavin adenine dinucleotide reduced + Trans-Tetradec-2-enoyl-CoA | cytosol | 1.3.3.6, 1.3.8.7, 1.3.8.8 | PROKKA_01070 | -
ECOAH6: 3-hydroxyacyl-CoA dehydratase (3-hydroxytetradecanoyl-CoA) | (S)-3-Hydroxytetradecanoyl-CoA <=> H2O + Trans-Tetradec-2-enoyl-CoA | cytosol | 4.2.1.17, 4.2.1.74 | - | -
FACOAE140: Fatty-acid-CoA thioesterase (tetradecanoate) | H2O + Tetradecanoyl-CoA (n-C14:0CoA) => Coenzyme A + H+ + Tetradecanoate (n-C14:0) | cytosol | 3.1.2.2 | PROKKA_01456 | -
FAS160: Fatty acid synthase  n C160 | 3 H+ + Malonyl-CoA + 2 Nicotinamide adenine dinucleotide phosphate - reduced + Tetradecanoate (n-C14:0) => CO2 + Coenzyme A + H2O + Hexadecanoate (n-C16:0) + 2 Nicotinamide adenine dinucleotide phosphate | cytosol | 2.3.1.85 | PROKKA_02034 | -
2AGPEAT160: 2-acyl-glycerophospho-ethanolamine acyltransferase (n-C16:0) | 2-Acyl-sn-glycero-3-phosphoethanolamine (n-C16:0) + ATP + Hexadecanoate (n-C16:0) => AMP + Phosphatidylethanolamine (dihexadecanoyl, n-C16:0) + Diphosphate | cytosol | 2.3.1.40 | - | -
FACOAL160: Fatty acid  CoA ligase  hexadecanoate | ATP + Coenzyme A + Hexadecanoate (n-C16:0) => AMP + Palmitoyl-CoA (n-C16:0CoA) + Diphosphate | cytosol | 6.2.1.3 | PROKKA_00004 or PROKKA_01474 or PROKKA_01646 or PROKKA_01825 | -
ACOAD7f: Acyl-CoA dehydrogenase (hexadecanoyl-CoA) | Flavin adenine dinucleotide oxidized + Palmitoyl-CoA (n-C16:0CoA) <=> Flavin adenine dinucleotide reduced + Trans-Hexadec-2-enoyl-CoA | cytosol | 1.3.3.6, 1.3.8.7, 1.3.8.8 | PROKKA_01070 | -
CTECOAI7: 3-cis-2-trans-enoyl-CoA isomerase | Hexadecenoyl-CoA (n-C16:1CoA) <=> Trans-Hexadec-2-enoyl-CoA | cytosol | 5.3.3.8 | - | -
FACOAE160: Fatty-acid-CoA thioesterase (hexadecanoate) | H2O + Palmitoyl-CoA (n-C16:0CoA) => Coenzyme A + H+ + Hexadecanoate (n-C16:0) | cytosol | 3.1.2.2, 3.1.2.22 | PROKKA_01456 | -
FAS180: Fatty acid synthase  n C180 | 3 H+ + Hexadecanoate (n-C16:0) + Malonyl-CoA + 2 Nicotinamide adenine dinucleotide phosphate - reduced => CO2 + Coenzyme A + H2O + 2 Nicotinamide adenine dinucleotide phosphate + Octadecanoate (n-C18:0) | cytosol | 2.3.1.85 | PROKKA_02034 | -
FAS200 | 3 H+ + Malonyl-CoA + 2 Nicotinamide adenine dinucleotide phosphate - reduced + Octadecanoate (n-C18:0) => CO2 + Coenzyme A + H2O + 2 Nicotinamide adenine dinucleotide phosphate + Arachidic acid | cytosol | - | - | -
FASm220 | 3 H+ + (S)-Methylmalonyl-CoA + 2 Nicotinamide adenine dinucleotide phosphate - reduced + Arachidic acid => CO2 + Coenzyme A + H2O + 2 Nicotinamide adenine dinucleotide phosphate + Methyl behenic acid | cytosol | - | PROKKA_00497 | -
FASm240 | 3 H+ + (S)-Methylmalonyl-CoA + 2 Nicotinamide adenine dinucleotide phosphate - reduced + Methyl behenic acid => CO2 + Coenzyme A + H2O + 2 Nicotinamide adenine dinucleotide phosphate + Dimethyl lignoceric acid | cytosol | - | PROKKA_00497 | -
FASm260 | 3 H+ + (S)-Methylmalonyl-CoA + 2 Nicotinamide adenine dinucleotide phosphate - reduced + Dimethyl lignoceric acid => CO2 + Coenzyme A + H2O + 2 Nicotinamide adenine dinucleotide phosphate + Tri-methyl hexacosanoate | cytosol | - | PROKKA_00497 | -
FASm280 | 3 H+ + (S)-Methylmalonyl-CoA + 2 Nicotinamide adenine dinucleotide phosphate - reduced + Tri-methyl hexacosanoate => CO2 + Coenzyme A + H2O + 2 Nicotinamide adenine dinucleotide phosphate + Tetra-methyl octacosanoate | cytosol | - | PROKKA_00497 | -
PDIMAS | 2 H+ + 2 Tetra-methyl octacosanoate + Phthiocerol A => 2 H2O + Phthiocerol dimycocerosate A (Mtb) | cytosol | - | - | -
FAS80_L: Fatty acid synthase  n C80   lumped reaction | Acetyl-CoA + 8 H+ + 3 Malonyl-CoA + 6 Nicotinamide adenine dinucleotide phosphate - reduced => 3 CO2 + 4 Coenzyme A + 2 H2O + 6 Nicotinamide adenine dinucleotide phosphate + Octanoate (n-C8:0) | cytosol | 2.3.1.85 | PROKKA_02034 | -
FACOAL80: Fatty-acid--CoA ligase (octanoate) | ATP + Coenzyme A + Octanoate (n-C8:0) => AMP + Octanoyl-CoA (n-C8:0CoA) + Diphosphate | cytosol | 6.2.1.3 | PROKKA_01474 | -
ACOAD3f: Acyl-CoA dehydrogenase (octanoyl-CoA) | Flavin adenine dinucleotide oxidized + Octanoyl-CoA (n-C8:0CoA) <=> Flavin adenine dinucleotide reduced + Trans-Oct-2-enoyl-CoA | cytosol | 1.3.3.6, 1.3.8.7, 1.3.8.8 | PROKKA_01070 | -
ECOAH3: 3-hydroxyacyl-CoA dehydratase (3-hydroxyoctanoyl-CoA) | (S)-3-Hydroxyoctanoyl-CoA <=> H2O + Trans-Oct-2-enoyl-CoA | cytosol | 4.2.1.17, 4.2.1.74 | - | -
FACOAE80: Fatty-acid-CoA thioesterase (octanoate) | H2O + Octanoyl-CoA (n-C8:0CoA) => Coenzyme A + H+ + Octanoate (n-C8:0) | cytosol | - | PROKKA_01456 | -
KAS13: B-ketoacyl synthetase (octadecanoate) | Acetyl-CoA + 23 H+ + 8 Malonyl-CoA + 16 Nicotinamide adenine dinucleotide phosphate - reduced => 8 CO2 + 9 Coenzyme A + 7 H2O + 16 Nicotinamide adenine dinucleotide phosphate + Octadecanoate (n-C18:0) | cytosol | 2.3.1.41 | PROKKA_01090 or (PROKKA_00112 and PROKKA_01090) | -
KAS17: B-ketoacyl synthetase (n-C18:1) | Acetyl-CoA + 22 H+ + 8 Malonyl-CoA + 15 Nicotinamide adenine dinucleotide phosphate - reduced => 8 CO2 + 9 Coenzyme A + 7 H2O + 15 Nicotinamide adenine dinucleotide phosphate + Octadecenoate (n-C18:1) | cytosol | - | PROKKA_01090 or (PROKKA_00112 and PROKKA_01090) | -
FACOAL181: Fatty acid  CoA ligase  octadecenoate | ATP + Coenzyme A + Octadecenoate (n-C18:1) => AMP + Octadecenoyl-CoA (n-C18:1CoA) + Diphosphate | cytosol | - | PROKKA_00004 or PROKKA_01825 | -
CTECOAI8: 3-cis-2-trans-enoyl-CoA isomerase | Octadecenoyl-CoA (n-C18:1CoA) <=> Trans-Octadec-2-enoyl-CoA | cytosol | 5.3.3.8 | - | -
ACOAD8f: Acyl-CoA dehydrogenase (octadecanoyl-CoA) | Flavin adenine dinucleotide oxidized + Stearoyl-CoA (n-C18:0CoA) <=> Flavin adenine dinucleotide reduced + Trans-Octadec-2-enoyl-CoA | cytosol | - | PROKKA_01070 | -
FACOAE181: Fatty-acid-CoA thioesterase (octadecenoate) | H2O + Octadecenoyl-CoA (n-C18:1CoA) => Coenzyme A + H+ + Octadecenoate (n-C18:1) | cytosol | - | PROKKA_01456 | -
FAO10 | ATP + 9 Coenzyme A + 7 Flavin adenine dinucleotide oxidized + 8 H2O + 8 Nicotinamide adenine dinucleotide + Octadecenoate (n-C18:1) => 9 Acetyl-CoA + AMP + 7 Flavin adenine dinucleotide reduced + 8 H+ + 8 Nicotinamide adenine dinucleotide - reduced + Diphosphate | cytosol | - | - | -
G1PACT: Glucosamine-1-phosphate N-acetyltransferase | Acetyl-CoA + D-Glucosamine 1-phosphate => N-Acetyl-D-glucosamine 1-phosphate + Coenzyme A + H+ | cytosol | 2.3.1.157, 2.3.1.4 | PROKKA_00179 | -
ACGAMPM: Phosphoacetylglucosamine mutase | N-Acetyl-D-glucosamine 6-phosphate <=> N-Acetyl-D-glucosamine 1-phosphate | cytosol | 5.4.2.3 | PROKKA_00758 | -
UAGDP: UDP-N-acetylglucosamine diphosphorylase | N-Acetyl-D-glucosamine 1-phosphate + H+ + UTP => Diphosphate + UDP-N-acetyl-D-glucosamine | cytosol | 2.7.7.23 | PROKKA_00179 | -
UAGCVT: UDP-N-acetylglucosamine 1-carboxyvinyltransferase | Phosphoenolpyruvate + UDP-N-acetyl-D-glucosamine => Phosphate + UDP-N-acetyl-3-O-(1-carboxyvinyl)-D-glucosamine | cytosol | 2.5.1.7 | PROKKA_02155 | -
UAPGR: UDP-N-acetylenolpyruvoylglucosamine reductase | H+ + Nicotinamide adenine dinucleotide phosphate - reduced + UDP-N-acetyl-3-O-(1-carboxyvinyl)-D-glucosamine => Nicotinamide adenine dinucleotide phosphate + UDP-N-acetylmuramate | cytosol | 1.3.1.98 | PROKKA_02033 | -
UAMAS: UDP-N-acetylmuramoyl-L-alanine synthetase | L-Alanine + ATP + UDP-N-acetylmuramate => ADP + H+ + Phosphate + UDP-N-acetylmuramoyl-L-alanine | cytosol | 6.3.2.8 | PROKKA_01627 | -
UAMAGS: UDP-N-acetylmuramoyl-L-alanyl-D-glutamate synthetase | ATP + D-Glutamate + UDP-N-acetylmuramoyl-L-alanine => ADP + H+ + Phosphate + UDP-N-acetylmuramoyl-L-alanyl-D-glutamate | cytosol | 6.3.2.9 | PROKKA_01630 | -
UAAGDS: UDP-N-acetylmuramoyl-L-alanyl-D-glutamyl-meso-2,6-diaminopimelate synthetase | Meso-2,6-Diaminoheptanedioate + ATP + UDP-N-acetylmuramoyl-L-alanyl-D-glutamate => ADP + H+ + Phosphate + UDP-N-acetylmuramoyl-L-alanyl-D-gamma-glutamyl-meso-2,6-diaminopimelate | cytosol | 6.3.2.13 | PROKKA_01340 or PROKKA_01633 | -
UGMDDS: UDP-N-acetylmuramoyl-L-alanyl-D-glutamyl-meso-2,6-diaminopimeloyl-D-alanyl-D-alanine synthetase | D-Alanyl-D-alanine + ATP + UDP-N-acetylmuramoyl-L-alanyl-D-gamma-glutamyl-meso-2,6-diaminopimelate => ADP + H+ + Phosphate + UDP-N-acetylmuramoyl-L-alanyl-D-glutamyl-meso-2,6-diaminopimeloyl-D-alanyl-D-alanine | cytosol | 6.3.2.10 | PROKKA_01632 | -
UM3PL: UDP-N-acetylmuramate:L-alanyl-gamma-D-glutamyl-meso-diaminopimelate ligase | L-alanine-D-glutamate-meso-2,6-diaminoheptanedioate + ATP + UDP-N-acetylmuramate => ADP + H+ + Phosphate + UDP-N-acetylmuramoyl-L-alanyl-D-gamma-glutamyl-meso-2,6-diaminopimelate | cytosol | - | - | -
HSERTA: Homoserine O trans acetylase | Acetyl-CoA + L-Homoserine <=> Coenzyme A + O Acetyl L homoserine | cytosol | 2.3.1.31 | PROKKA_00102 or PROKKA_00463 | -
AHSERL2: O acetylhomoserine  thiol  lyase | Hydrogen sulfide + O Acetyl L homoserine => Acetate + H+ + L-Homocysteine | cytosol | 2.5.1.49 | PROKKA_00463 or PROKKA_01695 | -
AHSERL4: Cysteine synthase  Thiosulfate | O-Acetyl-L-serine + Reduced thioredoxin + Thiosulfate <=> Acetate + L-Cysteine + H+ + Sulfite + Oxidized thioredoxin | cytosol | 2.5.1.47, 2.5.1.49, 4.2.99.8 | PROKKA_02171 | -
CIGAMS: Cys-1D-myo-inositol 2-deoxy-D-glucopyranoside synthase | ATP + L-Cysteine + 1D-myo-inositol 2-deoxy-D-glucopyranoside => AMP + 2 H+ + Diphosphate + Cys-1D-myo-inositol 2-deoxy-D-glucopyranoside | cytosol | - | PROKKA_01360 | -
MSHS: Mycothiol synthase | Acetyl-CoA + Cys-1D-myo-inositol 2-deoxy-D-glucopyranoside => Coenzyme A + Mycothiol (reduced) | cytosol | - | PROKKA_02017 | -
BMNMSHS | Mycothiol (reduced) + Bimane => 2 H+ + Bimane conjugated mycothiol (mtb) | cytosol | - | - | -
MSHAMID | H2O + Bimane conjugated mycothiol (mtb) => 1D-myo-inositol 2-deoxy-D-glucopyranoside + Acetyl-cystine-bimane | cytosol | - | PROKKA_00210 | -
MYCTR | Nicotinamide adenine dinucleotide phosphate + 2 Mycothiol (reduced) <=> H+ + Nicotinamide adenine dinucleotide phosphate - reduced + Mycothiol (oxidized - dimer) | cytosol | - | PROKKA_01647 | -
MYCTR2 | Oxidized glutathione + 2 Mycothiol (reduced) <=> 2 Reduced glutathione + Mycothiol (oxidized - dimer) | cytosol | - | PROKKA_01647 | -
GLYOX_1: Glyoxalase I; Ni-dependent | (R)-S-Lactoylglutathione <=> Reduced glutathione + Methylglyoxal | cytosol | 4.4.1.5 | - | -
GRXR: Glutaredoxin reductase | Glutaredoxin (oxidized) + 2 Reduced glutathione => Glutaredoxin (reduced) + Oxidized glutathione | cytosol | 1.8.4.2 | - | -
RNDR1b: Ribonucleoside-diphosphate reductase (ADP) (glutaredoxin) | ADP + Glutaredoxin (reduced) => DADP + Glutaredoxin (oxidized) + H2O | cytosol | - | PROKKA_01392 or (PROKKA_01390 and PROKKA_01392) | -
DADK: Deoxyadenylate kinase | ATP + DAMP <=> ADP + DADP | cytosol | 2.7.4.11, 2.7.4.13, 2.7.4.3 | PROKKA_00715 | -
NDPK8: Nucleoside-diphosphate kinase (ATP:dADP) | ATP + DADP <=> ADP + DATP | cytosol | 2.7.4.6 | PROKKA_01417 | -
NTPP5: Nucleoside triphosphate pyrophosphorylase (datp) | DATP + H2O => DAMP + H+ + Diphosphate | cytosol | 3.6.1.19, 3.6.1.9 | PROKKA_00228 | -
NTD6: 5'-nucleotidase (dAMP) | DAMP + H2O => Deoxyadenosine + Phosphate | cytosol | 3.1.3.5, 3.1.3.89 | PROKKA_02102 | -
DADNK: Deoxyadenosine kinase | ATP + Deoxyadenosine => ADP + DAMP + H+ | cytosol | 2.7.1.145, 2.7.1.74, 2.7.1.76 | - | -
RNDR2b: Ribonucleoside-diphosphate reductase (GDP) (glutaredoxin) | GDP + Glutaredoxin (reduced) => DGDP + Glutaredoxin (oxidized) + H2O | cytosol | - | PROKKA_01392 or (PROKKA_01390 and PROKKA_01392) | -
DGK1: Deoxyguanylate kinase (dGMP:ATP) | ATP + DGMP <=> ADP + DGDP | cytosol | 2.7.4.12, 2.7.4.13, 2.7.4.8 | PROKKA_01301 | -
NDPK5: Nucleoside-diphosphate kinase (ATP:dGDP) | ATP + DGDP <=> ADP + DGTP | cytosol | 2.7.4.6 | PROKKA_01417 | -
NTPP1: Nucleoside triphosphate pyrophosphorylase (dgtp) | DGTP + H2O => DGMP + H+ + Diphosphate | cytosol | 3.6.1.-, 3.6.1.19, 3.6.1.9 | PROKKA_00228 or PROKKA_00864 | -
NTD8: 5'-nucleotidase (dGMP) | DGMP + H2O => Deoxyguanosine + Phosphate | cytosol | 3.1.3.5, 3.1.3.89 | PROKKA_02102 | -
DGNSK: Deoxyguanosine kinase | ATP + Deoxyguanosine => ADP + DGMP + H+ | cytosol | 2.7.1.113, 2.7.1.145, 2.7.1.74 | - | -
NTPTP1: Nucleoside triphosphate tripolyhydrolase | DGTP + H2O => Deoxyguanosine + Inorganic triphosphate | cytosol | 3.1.5.1 | PROKKA_00095 | -
ADK2: Adenylate kinase (Inorganic triphosphate) | AMP + Inorganic triphosphate <=> ADP + Diphosphate | cytosol | 2.7.4.3 | PROKKA_00745 | -
PPA2: Inorganic triphosphatase | H2O + Inorganic triphosphate => H+ + Phosphate + Diphosphate | cytosol | 3.6.1.25 | PROKKA_00309 | -
RNDR3b: Ribonucleoside-diphosphate reductase (CDP) (glutaredoxin) | CDP + Glutaredoxin (reduced) => DCDP + Glutaredoxin (oxidized) + H2O | cytosol | - | PROKKA_01392 or (PROKKA_01390 and PROKKA_01392) | -
CYTK2: Cytidylate kinase (dCMP) | ATP + DCMP <=> ADP + DCDP | cytosol | 2.7.4.13, 2.7.4.14, 2.7.4.25 | PROKKA_01669 | -
NDPK7: Nucleoside-diphosphate kinase (ATP:dCDP) | ATP + DCDP <=> ADP + DCTP | cytosol | 2.7.4.6 | PROKKA_01417 | -
DCTPD: DCTP deaminase | DCTP + H+ + H2O => DUTP + Ammonium | cytosol | 3.5.4.13 | PROKKA_02212 | -
DUTPDP: DUTP diphosphatase | DUTP + H2O => DUMP + H+ + Diphosphate | cytosol | 3.6.1.-, 3.6.1.23, 3.6.1.9 | PROKKA_00228 or PROKKA_01044 | -
NTD1: 5'-nucleotidase (dUMP) | DUMP + H2O => Deoxyuridine + Phosphate | cytosol | 3.1.3.5, 3.1.3.89 | PROKKA_02102 | -
DURIK1: Deoxyuridine kinase (ATP:Deoxyuridine) | ATP + Deoxyuridine => ADP + DUMP + H+ | cytosol | 2.7.1.145, 2.7.1.21 | - | -
TMDS: Thymidylate synthase | DUMP + 5,10-Methylenetetrahydrofolate => 7,8-Dihydrofolate + DTMP | cytosol | 2.1.1.45 | PROKKA_02020 | -
DTMPK: DTMP kinase | ATP + DTMP <=> ADP + DTDP | cytosol | 2.7.4.12, 2.7.4.13, 2.7.4.9 | PROKKA_01696 | -
NDPK4: Nucleoside-diphosphate kinase (ATP:dTDP) | ATP + DTDP <=> ADP + DTTP | cytosol | 2.7.4.6 | PROKKA_01417 | -
NTPP7: Nucleoside triphosphate pyrophosphorylase (dttp) | DTTP + H2O => DTMP + H+ + Diphosphate | cytosol | 3.6.1.19, 3.6.1.9 | PROKKA_00228 | -
NTD5: 5'-nucleotidase (dTMP) | DTMP + H2O => Phosphate + Thymidine | cytosol | 3.1.3.35, 3.1.3.5, 3.1.3.89 | PROKKA_02102 | -
TMDK1: Thymidine kinase (ATP:thymidine) | ATP + Thymidine => ADP + DTMP + H+ | cytosol | 2.7.1.145, 2.7.1.21 | - | -
URIDK2r: Uridylate kinase (dUMP) | ATP + DUMP <=> ADP + DUDP | cytosol | 2.7.4.13, 2.7.4.4, 2.7.4.9 | PROKKA_01696 | -
NDPK6: Nucleoside-diphosphate kinase (ATP:dUDP) | ATP + DUDP <=> ADP + DUTP | cytosol | 2.7.4.6 | PROKKA_01417 | -
NTPP3: Nucleoside triphosphate pyrophosphorylase (dctp) | DCTP + H2O => DCMP + H+ + Diphosphate | cytosol | 3.6.1.12, 3.6.1.65, 3.6.1.9 | PROKKA_00014 or PROKKA_00228 | -
NTD3: 5'-nucleotidase (dCMP) | DCMP + H2O => Deoxycytidine + Phosphate | cytosol | 3.1.3.5, 3.1.3.89 | PROKKA_02102 | -
ADADir: Deoxycytidine kinase | ATP + Deoxycytidine => ADP + DCMP + H+ | cytosol | 2.7.1.145, 2.7.1.213, 2.7.1.74 | - | -
RNDR4b: Ribonucleoside-diphosphate reductase (UDP) (glutaredoxin) | Glutaredoxin (reduced) + UDP => DUDP + Glutaredoxin (oxidized) + H2O | cytosol | - | PROKKA_01392 or (PROKKA_01390 and PROKKA_01392) | -
GTHOr: Glutathione oxidoreductase | Oxidized glutathione + H+ + Nicotinamide adenine dinucleotide phosphate - reduced <=> 2 Reduced glutathione + Nicotinamide adenine dinucleotide phosphate | cytosol | 1.8.1.7 | PROKKA_01647 or PROKKA_01790 | -
SCYSSL_1: SCYSSL | 2 Reduced glutathione + S-Sulfo-L-cysteine <=> L-Cysteine + Oxidized glutathione + H+ + Sulfite | cytosol | - | - | -
CYSDS: Cysteine Desulfhydrase | L-Cysteine + H2O => Hydrogen sulfide + Ammonium + Pyruvate | cytosol | 4.4.1.1, 4.4.1.28, 4.4.1.8 | PROKKA_01695 | -
BTS3r: Biotin synthase | Dethiobiotin + 2 Sulfur <=> Biotin + Hydrogen sulfide | cytosol | 2.8.1.6 | - | -
CYSS: Cysteine synthase | O-Acetyl-L-serine + Hydrogen sulfide => Acetate + L-Cysteine + H+ | cytosol | 2.5.1.47, 2.5.1.65 | PROKKA_00463 or PROKKA_02171 | -
ICYSDS: ISC Cysteine desulfuration | L-Cysteine + IscS sulfur acceptor protein => L-Alanine + IscS with bound sulfur | cytosol | - | PROKKA_00945 | -
ALAR: Alanine racemase | L-Alanine <=> D-Alanine | cytosol | 5.1.1.1 | PROKKA_00768 | -
ALAALAr: D-alanine-D-alanine ligase (reversible) | 2 D-Alanine + ATP <=> ADP + D-Alanyl-D-alanine + H+ + Phosphate | cytosol | 6.3.2.4 | PROKKA_02151 | -
ALATA_D2: D-alanine transaminase | D-Alanine + Pyridoxal 5'-phosphate => Pyridoxamine 5'-phosphate + Pyruvate | cytosol | - | - | -
PYAM5PO: Pyridoxamine 5'-phosphate oxidase | H2O + O2 + Pyridoxamine 5'-phosphate => Hydrogen peroxide + Ammonium + Pyridoxal 5'-phosphate | cytosol | 1.4.3.5 | PROKKA_00764 | -
ACLS: Acetolactate synthase | H+ + 2 Pyruvate => (S)-2-Acetolactate + CO2 | cytosol | 2.2.1.6 | PROKKA_01517 or (PROKKA_01517 and PROKKA_01518) | -
ACLDC: Acetolactate decarboxylase | (S)-2-Acetolactate + H+ => CO2 + R Acetoin | cytosol | 4.1.1.5 | PROKKA_01000 | -
BTDD_RR: R R  butanediol dehydrogenase | Nicotinamide adenine dinucleotide + R R 2 3 Butanediol <=> H+ + Nicotinamide adenine dinucleotide - reduced + R Acetoin | cytosol | 1.1.1.4 | PROKKA_00535 | -
KARA1: Ketol-acid reductoisomerase (2,3-dihydroxy-3-methylbutanoate) | (R)-2,3-Dihydroxy-3-methylbutanoate + Nicotinamide adenine dinucleotide phosphate <=> (S)-2-Acetolactate + H+ + Nicotinamide adenine dinucleotide phosphate - reduced | cytosol | 1.1.1.383, 1.1.1.86 | PROKKA_01516 | -
KARA1i: Acetohydroxy acid isomeroreductase | (S)-2-Acetolactate + H+ + Nicotinamide adenine dinucleotide phosphate - reduced => (R)-2,3-Dihydroxy-3-methylbutanoate + Nicotinamide adenine dinucleotide phosphate | cytosol | - | PROKKA_01516 | -
DHAD1: Dihydroxy-acid dehydratase (2,3-dihydroxy-3-methylbutanoate) | (R)-2,3-Dihydroxy-3-methylbutanoate => 3-Methyl-2-oxobutanoate + H2O | cytosol | 4.2.1.9 | PROKKA_00408 | -
IPPS: 2-isopropylmalate synthase | 3-Methyl-2-oxobutanoate + Acetyl-CoA + H2O => 3-Carboxy-3-hydroxy-4-methylpentanoate + Coenzyme A + H+ | cytosol | 2.3.3.13 | PROKKA_01362 | -
IPPMIb: 2-isopropylmalate hydratase | 2-Isopropylmaleate + H2O <=> 3-Carboxy-3-hydroxy-4-methylpentanoate | cytosol | 4.2.1.33 | PROKKA_02156 and PROKKA_02157 | -
MOHMT: 3-methyl-2-oxobutanoate hydroxymethyltransferase | 3-Methyl-2-oxobutanoate + H2O + 5,10-Methylenetetrahydrofolate => 2-Dehydropantoate + 5,6,7,8-Tetrahydrofolate | cytosol | 2.1.2.11 | PROKKA_01612 | -
DPR: 2-dehydropantoate 2-reductase | 2-Dehydropantoate + H+ + Nicotinamide adenine dinucleotide phosphate - reduced => Nicotinamide adenine dinucleotide phosphate + (R)-Pantoate | cytosol | 1.1.1.169 | PROKKA_01516 | -
PANTS: Pantothenate synthase | Beta-Alanine + ATP + (R)-Pantoate => AMP + H+ + (R)-Pantothenate + Diphosphate | cytosol | 6.3.2.1 | PROKKA_00503 | -
PNTK: Pantothenate kinase | ATP + (R)-Pantothenate => D-4'-Phosphopantothenate + ADP + H+ | cytosol | 2.7.1.33 | PROKKA_00761 | -
PPNCL: Phosphopantothenate-cysteine ligase | D-4'-Phosphopantothenate + CTP + L-Cysteine => N-((R)-4-Phosphopantothenoyl)-L-cysteine + CDP + H+ + Phosphate | cytosol | 6.3.2.5 | PROKKA_01299 | -
PPCDC: Phosphopantothenoylcysteine decarboxylase | N-((R)-4-Phosphopantothenoyl)-L-cysteine + H+ => CO2 + Pantetheine 4'-phosphate | cytosol | 4.1.1.36 | PROKKA_01299 | -
PTPATi: Pantetheine-phosphate adenylyltransferase | ATP + H+ + Pantetheine 4'-phosphate => Dephospho-CoA + Diphosphate | cytosol | 2.7.7.3 | PROKKA_01480 | -
DPCOAK: Dephospho-CoA kinase | ATP + Dephospho-CoA => ADP + Coenzyme A + H+ | cytosol | 2.7.1.24 | PROKKA_01159 | -
CYTK1: Cytidylate kinase (CMP) | ATP + CMP <=> ADP + CDP | cytosol | 2.7.4.14, 2.7.4.25 | PROKKA_00503 or PROKKA_01669 | -
NDPK3: Nucleoside-diphosphate kinase (ATP:CDP) | ATP + CDP <=> ADP + CTP | cytosol | 2.7.4.6 | PROKKA_01417 | -
DASYN120: CDP-diacylglycerol synthetase (n-C12:0) | CTP + H+ + 1,2-didodecanoyl-sn-glycerol 3-phosphate => CDP-1,2-didodecanoylglycerol + Diphosphate | cytosol | 2.7.7.41 | - | -
PGSA120: Phosphatidylglycerol synthase (n-C12:0) | CDP-1,2-didodecanoylglycerol + Glycerol 3-phosphate => CMP + H+ + Phosphatidylglycerophosphate (didodecanoyl, n-C12:0) | cytosol | 2.7.8.5 | - | -
PGPP120: Phosphatidylglycerol phosphate phosphatase (n-C14:0) | H2O + Phosphatidylglycerophosphate (didodecanoyl, n-C12:0) => Phosphatidylglycerol (didodecanoyl, n-C12:0) + Phosphate | cytosol | 3.1.3.27 | - | -
DASYN140: CDP-diacylglycerol synthetase (n-C14:0) | CTP + H+ + 1,2-ditetradecanoyl-sn-glycerol 3-phosphate => CDP-1,2-ditetradecanoylglycerol + Diphosphate | cytosol | 2.7.7.41 | - | -
PGSA140: Phosphatidylglycerol synthase (n-C14:0) | CDP-1,2-ditetradecanoylglycerol + Glycerol 3-phosphate => CMP + H+ + Phosphatidylglycerophosphate (ditetradecanoyl, n-C14:0) | cytosol | - | - | -
PGPP140: Phosphatidylglycerol phosphate phosphatase (n-C14:0) | H2O + Phosphatidylglycerophosphate (ditetradecanoyl, n-C14:0) => Phosphatidylglycerol (ditetradecanoyl, n-C14:0) + Phosphate | cytosol | - | - | -
DASYN141: CDP-diacylglycerol synthetase (n-C14:1) | CTP + H+ + 1,2-ditetradec-7-enoyl-sn-glycerol 3-phosphate => CDP-1,2-ditetradec-7-enoylglycerol + Diphosphate | cytosol | 2.7.7.41 | - | -
PGSA141: Phosphatidylglycerol synthase (n-C14:1) | CDP-1,2-ditetradec-7-enoylglycerol + Glycerol 3-phosphate => CMP + H+ + Phosphatidylglycerophosphate (ditetradec-7-enoyl, n-C14:1) | cytosol | - | - | -
DASYN160: CDP-diacylglycerol synthetase (n-C16:0) | CTP + H+ + 1,2-dihexadecanoyl-sn-glycerol 3-phosphate => CDP-1,2-dihexadecanoylglycerol + Diphosphate | cytosol | 2.7.7.41 | PROKKA_00082 | -
PGSA160: Phosphatidylglycerol synthase (n-C16:0) | CDP-1,2-dihexadecanoylglycerol + Glycerol 3-phosphate => CMP + H+ + Phosphatidylglycerophosphate (dihexadecanoyl, n-C16:0) | cytosol | 2.7.8.5 | PROKKA_00047 | -
PGPP160: Phosphatidylglycerol phosphate phosphatase (n-C16:0) | H2O + Phosphatidylglycerophosphate (dihexadecanoyl, n-C16:0) => Phosphatidylglycerol (dihexadecanoyl, n-C16:0) + Phosphate | cytosol | 3.1.3.27 | - | -
DASYN161: CDP-diacylglycerol synthetase (n-C16:1) | CTP + H+ + 1,2-dihexadec-9-enoyl-sn-glycerol 3-phosphate => CDP-1,2-dihexadec-9-enoylglycerol + Diphosphate | cytosol | 2.7.7.41 | - | -
PGSA161: Phosphatidylglycerol synthase (n-C16:1) | CDP-1,2-dihexadec-9-enoylglycerol + Glycerol 3-phosphate => CMP + H+ + Phosphatidylglycerophosphate (dihexadec-9-enoyl, n-C16:1) | cytosol | 2.7.8.5 | - | -
PGPP161: Phosphatidylglycerol phosphate phosphatase (n-C16:1) | H2O + Phosphatidylglycerophosphate (dihexadec-9-enoyl, n-C16:1) => Phosphatidylglycerol (dihexadec-9-enoyl, n-C16:1) + Phosphate | cytosol | 3.1.3.27 | - | -
DASYN180: CDP-diacylglycerol synthetase (n-C18:0) | CTP + H+ + 1,2-dioctadecanoyl-sn-glycerol 3-phosphate => CDP-1,2-dioctadecanoylglycerol + Diphosphate | cytosol | 2.7.7.41 | - | -
PGSA180: Phosphatidylglycerol synthase (n-C18:0) | CDP-1,2-dioctadecanoylglycerol + Glycerol 3-phosphate => CMP + H+ + Phosphatidylglycerophosphate (dioctadecanoyl, n-C18:0) | cytosol | 2.7.8.5 | - | -
PGPP180: Phosphatidylglycerol phosphate phosphatase (n-C18:0) | H2O + Phosphatidylglycerophosphate (dioctadecanoyl, n-C18:0) => Phosphatidylglycerol (dioctadecanoyl, n-C18:0) + Phosphate | cytosol | 3.1.3.27 | - | -
DASYN181: CDP-diacylglycerol synthetase (n-C18:1) | CTP + H+ + 1,2-dioctadec-11-enoyl-sn-glycerol 3-phosphate => CDP-1,2-dioctadec-11-enoylglycerol + Diphosphate | cytosol | 2.7.7.41 | - | -
PGSA181: Phosphatidylglycerol synthase (n-C18:1) | CDP-1,2-dioctadec-11-enoylglycerol + Glycerol 3-phosphate => CMP + H+ + Phosphatidylglycerophosphate (dioctadec-11-enoyl, n-C18:1) | cytosol | 2.7.8.5 | - | -
PGPP181: Phosphatidylglycerol phosphate phosphatase (n-C18:1) | H2O + Phosphatidylglycerophosphate (dioctadec-11-enoyl, n-C18:1) => Phosphatidylglycerol (dioctadec-11-enoyl, n-C18:1) + Phosphate | cytosol | 3.1.3.27 | - | -
PSSA181: Phosphatidylserine syntase (n-C18:1) | CDP-1,2-dioctadec-11-enoylglycerol + L-Serine => CMP + H+ + Phosphatidylserine (dioctadec-11-enoyl, n-C18:1) | cytosol | 2.7.8.8 | - | -
PSD181: Phosphatidylserine decarboxylase (n-C18:1) | H+ + Phosphatidylserine (dioctadec-11-enoyl, n-C18:1) => CO2 + Phosphatidylethanolamine (dioctadec-11-enoyl, n-C18:1) | cytosol | 4.1.1.65 | - | -
DCTPD2: DCTP deaminase | CTP + H+ + H2O => Ammonium + UTP | cytosol | 3.5.4.13 | PROKKA_02212 | -
CTPS1: CTP synthase  NH3 | ATP + Ammonium + UTP => ADP + CTP + 2 H+ + Phosphate | cytosol | 6.3.4.2 | PROKKA_01679 | -
MEPCT: 2-C-methyl-D-erythritol 4-phosphate cytidylyltransferase | 2-C-methyl-D-erythritol 4-phosphate + CTP + H+ => 4-(cytidine 5'-diphospho)-2-C-methyl-D-erythritol + Diphosphate | cytosol | 2.7.7.60 | PROKKA_01689 | -
CDPMEK: 4-(cytidine 5'-diphospho)-2-C-methyl-D-erythritol kinase | 4-(cytidine 5'-diphospho)-2-C-methyl-D-erythritol + ATP => 2-phospho-4-(cytidine 5'-diphospho)-2-C-methyl-D-erythritol + ADP + H+ | cytosol | 2.7.1.148 | PROKKA_00182 | -
MECDPS: 2-C-methyl-D-erythritol 2,4-cyclodiphosphate synthase | 2-phospho-4-(cytidine 5'-diphospho)-2-C-methyl-D-erythritol => 2-C-methyl-D-erythritol 2,4-cyclodiphosphate + CMP | cytosol | 4.6.1.12 | PROKKA_01688 | -
MECDPDH2: 2C-methyl-D-erythritol 2,4 cyclodiphosphate dehydratase | 2-C-methyl-D-erythritol 2,4-cyclodiphosphate + Nicotinamide adenine dinucleotide - reduced => 1-hydroxy-2-methyl-2-(E)-butenyl 4-diphosphate + H2O + Nicotinamide adenine dinucleotide | cytosol | - | PROKKA_00077 | -
IPDPS: 1-hydroxy-2-methyl-2-(E)-butenyl 4-diphosphate reductase (ipdp) | H+ + 1-hydroxy-2-methyl-2-(E)-butenyl 4-diphosphate + Nicotinamide adenine dinucleotide - reduced => H2O + Isopentenyl diphosphate + Nicotinamide adenine dinucleotide | cytosol | 1.17.1.2 | PROKKA_00822 or PROKKA_01158 | -
DPPS: Decaprenyl synthase | Farnesyl diphosphate + 7 Isopentenyl diphosphate => 7 Diphosphate + All trans Decaprenyl diphosphate | cytosol | 2.5.1.91 | - | -
UDPDPS: Undecaprenyl-diphosphate synthase | Isopentenyl diphosphate + All trans Decaprenyl diphosphate => Diphosphate + Undecaprenyl diphosphate | cytosol | - | PROKKA_01247 | -
OCTDPS: Octaprenyl pyrophosphate synthase | Farnesyl diphosphate + 5 Isopentenyl diphosphate => All-trans-Octaprenyl diphosphate + 5 Diphosphate | cytosol | 2.5.1.90 | PROKKA_01640 or PROKKA_02056 | -
DHNAOT: 1,4-dihydroxy-2-naphthoate octaprenyltransferase | 1,4-Dihydroxy-2-naphthoate + All-trans-Octaprenyl diphosphate => 2-Demethylmenaquinone 8 + CO2 + H+ + Diphosphate | cytosol | - | PROKKA_02201 | -